MNXR207211: reaction in the MetaNetX namespace

Reaction: L-citrulline [side 1] + L-tyrosine [side 2] = L-citrulline [side 2] + L-tyrosine [side 1]
Mass and charge balanced. Transport between compartments.

The same reaction in each source database:
- VMH r2063: L-tyrosine [cytosol] + L-citrulline [extracellular] => L-citrulline [cytosol] + L-tyrosine [extracellular]
